Causal activity model. Organism: Homo sapiens.

1. ubiquitin protein ligase activity, enabled by TRIM32 [PMID 28498859]
   input: IQCB1 [PMID 28498859]
   occurs in: centrosome [PMID 28498859]
   part of: negative regulation of cilium assembly [PMID 28498859]
   directly negatively regulates (-) step 4 (IQCB1 protein-macromolecule adaptor activity) [PMID 28498859]
2. molecular sequestering activity, enabled by USP9X [PMID 25552655]
   input: MARCHF7 [PMID 25552655]
   occurs in: cytoplasm [PMID 25552655]
   part of: cilium assembly [PMID 25552655]
   directly negatively regulates (-) step 3 (MARCHF7 ubiquitin protein ligase activity) [PMID 25552655]
3. ubiquitin protein ligase activity, enabled by MARCHF7 [PMID 25552655]
   input: IQCB1 [PMID 25552655]
   occurs in: centrosome [PMID 25552655]
   part of: negative regulation of cilium assembly [PMID 25552655]
   directly negatively regulates (-) step 4 (IQCB1 protein-macromolecule adaptor activity) [PMID 25552655]
4. protein-macromolecule adaptor activity, enabled by IQCB1 [PMID 25552655]
   input: BBS2 [PMID 25552655]; BBS5 [PMID 25552655]
   occurs in: centrosome [PMID 21399614]
   part of: cilium assembly [PMID 25552655]

Gene products: BBS2, BBS5, IQCB1, MARCHF7, TRIM32, USP9X

Model: USP9X-TRIM32 modulation of IQCB1 during G2-M (Human)